Organism: Homo sapiens
Source: UniProt tissue, tissue

Members (2):
- COL8A1, COL8A2

Category: Connective tissue layers around hair follicles